Decreased, locomotion
Key event 635, AOP-Wiki

Level of organisation: Individual
Component: process locomotion (GO:0040011), action decreased
Upstream events: N/A, sedation; Impairment, Learning and memory
Downstream events: Increased, predation

Part of:
- Histamine (H2) receptor antagonism leading to reduced survival (AOP 99, as key event)